Text mining of the figure suggests these Homo sapiens genes: TLR2, MYD88, TLR9, TNF

Caption: Model of activation of DCs by HKBA showing the stimulation of TLR2 and TLR9 and cross-talk between their respective signal transduction pathways. Upon exposure to HKBA, TLR2 present at the surface of the cell membrane of DCs initiates several signal transduction pathways. P38 MAPK provides a stimulatory signal for TNF induction, endocytosis and phagolysosome fusion, with subsequent exposure of bacterial DNA and TLR9 activation. Simultaneously, a Ras/RasGRP1 pathway mediates ERK activation. This signaling pathway is essential for TNF induction; however, it also provides negative feedback for TLR9-induced IL-12. DC, dentritic cell; ERK, extracellular signal-regulated kinase; HKBA, heat-killed Brucella abortus; MAPK, mitogen-activating protein kinase; RasGRP1, Ras-guanine nucleotide-releasing protein 1; TLR, Toll-like receptor; TNF, tumor-necrosis factor.
Paper: TLR2 signaling subpathways regulate TLR9 signaling for the effective induction of IL-12 upon stimulation by heat-killed Brucella abortus. Chun-Yan Zhang, et al. Cell Mol Immunol. 2012 Jul;9(4):324-333. PMC4012865, F9
Pathway figure: Activation of DCs by HKBA showing the stimulation of TLR2 and TLR9 and cross-talk between their respective signal transduction pathways
